Glycine receptor (GLRA11, GLRB)
Homo sapiens, CORUM

The glycine receptor chloride channel (GlyR), a member of the pentameric Cys-loop ion channel receptor family, mediates inhibitory neurotransmission in the spinal cord, brainstem and retina. They are also found presynaptically, where they modulate neurotransmitter release (PMID:18721822). Functional GlyRs are formed from a total of five subunits (alpha1-alpha4, beta). Although alpha subunits efficiently form homomeric GlyRs in recombinant expression systems, homomeric alpha1, alpha3 and alpha4 GlyRs are weakly expressed in adult neurons. In contrast, alpha2 homomeric GlyRs are abundantly expressed in embryonic neurons, although their numbers decline sharply by adulthood. Numerous lines of biochemical, biophysical, pharmacological and genetic evidence suggest the majority of glycinergic neurotransmission in adults is mediated by heteromeric alpha1beta GlyRs. Immunocytochemical co-localisation experiments suggest the presence of alpha2beta, alpha3beta and alpha4beta GlyRs at synapses in the adult mouse retina. Immunocytochemical and electrophysiological evidence also implicates alpha3beta GlyRs as important mediators of glycinergic inhibitory neurotransmission in nociceptive sensory neuronal circuits in peripheral laminae of the spinal cord dorsal horn (PMID:18721822).

Functions: extracellularly glycine-gated chloride channel activity
Purification: fluorescence technology
Reference: PMID 22973015

Subunits (2):
- GLRA1 (glycine receptor alpha 1): Glycine receptor subunit alpha-1; 2 copies
- GLRB (glycine receptor beta): Glycine receptor subunit beta; 3 copies
